N-acetylglucosaminyl transferase (UDP-N-acetylglucosamine--N-acetylmuramyl-(pentapeptide) pyrophosphoryl-undecaprenol N-acetylglucosamine transferase, murG, UniProt B7UZJ0)

Organism: Pseudomonas aeruginosa LESB58
EC: 2.4.1.227

Reactions catalysed
Undecaprenyl-diphospho-N-acetylmuramoyl-L-alanyl-D-glutamyl-meso-2,6-diaminopimeloyl-D-alanyl-D-alanine + Uridine diphosphate-N-acetylglucosamine => Uridine 5'-diphosphate + Hydrogen Ion + ditrans,octacis-undecaprenyldiphospho-N-acetyl-(N-acetylglucosaminyl)muramoyl-L-alanyl-γ-D-glutamyl-meso-2,6-diaminopimeloyl-D-alanyl-D-alanine
N-Acetylmuramoyl-L-alanyl-D-glutamyl-meso-2,6-diaminopimelyl-D-alanyl-D-alanine-diphosphoundecaprenol + Uridine diphosphate-N-acetylglucosamine => Undecaprenyl-diphospho-N-acetylmuramoyl-(N-acetylglucosamine)-L-alanyl-D-glutaminyl-meso-2,6-diaminopimeloyl-D-alanyl-D-alanine + Uridine 5'-diphosphate + Hydrogen Ion

Function
Cell wall formation. Catalyzes the transfer of a GlcNAc subunit on undecaprenyl-pyrophosphoryl-MurNAc-pentapeptide (lipid intermediate I) to form undecaprenyl-pyrophosphoryl-MurNAc-(pentapeptide)GlcNAc (lipid intermediate II).